Zymosterol biosynthesis in Sus scrofa (Pig)

Class: Steroid biosynthesis

Sub-pathway: zymosterol from lanosterol
Step 1 of 6: Lanosterol 14-alpha demethylase, gene CYP51A1, UniProt O46420, EC 1.14.14.154
  a 14alpha-methyl steroid + 3 reduced [NADPH--hemoprotein reductase] + 3 O2 => a Delta(14) steroid + formate + 3 oxidized [NADPH--hemoprotein reductase] + 4 H2O + 4 H(+) [RHEA:54028]
  lanosterol + 3 reduced [NADPH--hemoprotein reductase] + 3 O2 => 4,4-dimethyl-5alpha-cholesta-8,14,24-trien-3beta-ol + formate + 3 oxidized [NADPH--hemoprotein reductase] + 4 H2O + 4 H(+) [RHEA:25286]
  24,25-dihydrolanosterol + 3 reduced [NADPH--hemoprotein reductase] + 3 O2 => 4,4-dimethyl-8,14-cholestadien-3beta-ol + formate + 3 oxidized [NADPH--hemoprotein reductase] + 4 H2O + 4 H(+) [RHEA:45960]
  a 14alpha-methyl steroid + reduced [NADPH--hemoprotein reductase] + O2 => a 14alpha-hydroxymethyl steroid + oxidized [NADPH--hemoprotein reductase] + H2O + H(+) [RHEA:68060]
  a 14alpha-hydroxymethyl steroid + reduced [NADPH--hemoprotein reductase] + O2 => a 14alpha-formyl steroid + oxidized [NADPH--hemoprotein reductase] + 2 H2O + H(+) [RHEA:68064]
  a 14alpha-formyl steroid + reduced [NADPH--hemoprotein reductase] + O2 => a Delta(14) steroid + formate + oxidized [NADPH--hemoprotein reductase] + H2O + 2 H(+) [RHEA:68068]
  lanosterol + reduced [NADPH--hemoprotein reductase] + O2 => 32-hydroxylanosterol + oxidized [NADPH--hemoprotein reductase] + H2O + H(+) [RHEA:75103]
  32-hydroxylanosterol + reduced [NADPH--hemoprotein reductase] + O2 => 32-oxolanosterol + oxidized [NADPH--hemoprotein reductase] + 2 H2O + H(+) [RHEA:75107]
  32-oxolanosterol + reduced [NADPH--hemoprotein reductase] + O2 => 4,4-dimethyl-5alpha-cholesta-8,14,24-trien-3beta-ol + formate + oxidized [NADPH--hemoprotein reductase] + H2O + 2 H(+) [RHEA:75111]
  24,25-dihydrolanosterol + reduced [NADPH--hemoprotein reductase] + O2 => 32-hydroxy-24,25-dihydrolanosterol + oxidized [NADPH--hemoprotein reductase] + H2O + H(+) [RHEA:75079]
  32-hydroxy-24,25-dihydrolanosterol + reduced [NADPH--hemoprotein reductase] + O2 => 32-oxo-24,25-dihydrolanosterol + oxidized [NADPH--hemoprotein reductase] + 2 H2O + H(+) [RHEA:75087]
  32-oxo-24,25-dihydrolanosterol + reduced [NADPH--hemoprotein reductase] + O2 => 4,4-dimethyl-8,14-cholestadien-3beta-ol + formate + oxidized [NADPH--hemoprotein reductase] + H2O + 2 H(+) [RHEA:75083]
  Cofactors: heme
  Regulation: Inhibited by azalanstat. Inhibited by azole antifungal agents ketoconazole, itraconazole and fluconazole.
  Location: Endoplasmic reticulum membrane; Single-pass membrane protein. Microsome membrane; Single-pass membrane protein
  Function: Sterol 14alpha-demethylase that plays a critical role in the cholesterol biosynthesis pathway, being cholesterol the major sterol component in mammalian membranes as well as a precursor for bile acid and steroid hormone synthesis. Cytochrome P450 monooxygenase that catalyzes the three-step oxidative removal of the 14alpha-methyl group (C-32) of sterols such as lanosterol (lanosta-8,24-dien-3beta-ol) and 24,25-dihydrolanosterol (DHL) in the form of formate, and converts the sterols to 4,4-dimethyl-5alpha-cholesta-8,14,24-trien-3beta-ol and 4,4-dimethyl-8,14-cholestadien-3beta-ol, respectively, which are intermediates of cholesterol biosynthesis. Can also demethylate substrates not intrinsic to mammals, such as eburicol (24-methylene-24,25-dihydrolanosterol), but at a lower rate than DHL.
  Evidence for the pathway: by similarity
Step 3 of 6: Methylsterol monooxygenase 1, gene MSMO1, UniProt Q6UGB2, EC 1.14.18.9
  4,4-dimethyl-5alpha-cholest-7-en-3beta-ol + 6 Fe(II)-[cytochrome b5] + 3 O2 + 5 H(+) => 4alpha-carboxy-4beta-methyl-5alpha-cholest-7-ene-3beta-ol + 6 Fe(III)-[cytochrome b5] + 4 H2O [RHEA:55220]
  4,4-dimethyl-5alpha-cholesta-8,24-dien-3beta-ol + 6 Fe(II)-[cytochrome b5] + 3 O2 + 5 H(+) => 4beta-methylzymosterol-4alpha-carboxylate + 6 Fe(III)-[cytochrome b5] + 4 H2O [RHEA:55244]
  4alpha-methylzymosterol + 6 Fe(II)-[cytochrome b5] + 3 O2 + 5 H(+) => 4alpha-carboxyzymosterol + 6 Fe(III)-[cytochrome b5] + 4 H2O [RHEA:47056]
  4alpha-methyl-5alpha-cholest-7-en-3beta-ol + 6 Fe(II)-[cytochrome b5] + 3 O2 + 5 H(+) => 4alpha-carboxy-5alpha-cholest-7-en-3beta-ol + 6 Fe(III)-[cytochrome b5] + 4 H2O [RHEA:62768]
  4,4-dimethyl-5alpha-cholest-8-en-3beta-ol + 6 Fe(II)-[cytochrome b5] + 3 O2 + 5 H(+) => 4alpha-carboxy-4beta-methyl-5alpha-cholest-8-en-3beta-ol + 6 Fe(III)-[cytochrome b5] + 4 H2O [RHEA:62776]
  4alpha-methyl-5alpha-cholest-8-en-3beta-ol + 6 Fe(II)-[cytochrome b5] + 3 O2 + 5 H(+) => 4alpha-carboxy-5alpha-cholest-8-ene-3beta-ol + 6 Fe(III)-[cytochrome b5] + 4 H2O [RHEA:62780]
  Cofactors: Fe cation
  Location: Endoplasmic reticulum membrane; Multi-pass membrane protein
  Function: Catalyzes the three-step monooxygenation required for the demethylation of 4,4-dimethyl and 4alpha-methylsterols, which can be subsequently metabolized to cholesterol.
  Evidence for the pathway: by similarity
